RHEA:45528: N-(5Z,8Z,11Z,14Z-eicosatetraenoyl)-1,2-di-(9Z-octadecenoyl)-sn-glycero-3-phosphoethanolamine + H2O = N-(5Z,8Z,11Z,14Z-eicosatetraenoyl)-ethanolamine + 1,2-di-(9Z-octadecenoyl)-sn-glycero-3-phosphate + H(+)

Left side:
- N-(5Z,8Z,11Z,14Z-eicosatetraenoyl)-1,2-di-(9Z-octadecenoyl)-sn-glycero-3-phosphoethanolamine [N-arachidonoyl-1,2-dioleoyl-sn-glycero-3-phosphoethanolamine(1−)]: CHEBI:85277; formula C61H107NO9P, charge -1; SMILES CCCCC/C=C\C/C=C\C/C=C\C/C=C\CCCC(=O)NCCOP(=O)([O-])OC[C@@H](COC(=O)CCCCCCC/C=C\CCCCCCCC)OC(=O)CCCCCCC/C=C\CCCCCCCC
- H2O [water]: CHEBI:15377; formula H2O, charge 0; SMILES O
Right side:
- N-(5Z,8Z,11Z,14Z-eicosatetraenoyl)-ethanolamine [anandamide]: CHEBI:2700; formula C22H37NO2, charge 0; SMILES CCCCC/C=C\C/C=C\C/C=C\C/C=C\CCCC(=O)NCCO
- 1,2-di-(9Z-octadecenoyl)-sn-glycero-3-phosphate [1,2-dioleoyl-sn-glycero-3-phosphate(2−)]: CHEBI:74546; formula C39H71O8P, charge -2; SMILES CCCCCCCC/C=C\CCCCCCCC(=O)OC[C@H](COP(=O)([O-])[O-])OC(=O)CCCCCCC/C=C\CCCCCCCC
- H(+) [hydron]: CHEBI:15378; formula H, charge 1; SMILES [H+]
Reaction SMILES (left to right): CCCCC/C=C\C/C=C\C/C=C\C/C=C\CCCC(=O)NCCOP(=O)([O-])OC[C@@H](COC(=O)CCCCCCC/C=C\CCCCCCCC)OC(=O)CCCCCCC/C=C\CCCCCCCC.[H]O[H]>>CCCCC/C=C\C/C=C\C/C=C\C/C=C\CCCC(=O)NCCO.CCCCCCCC/C=C\CCCCCCCC(=O)OC[C@H](COP(=O)([O-])[O-])OC(=O)CCCCCCC/C=C\CCCCCCCC.[H+]
Status: approved, chemically balanced.
Gene Ontology function: GO:0070290 N-acylphosphatidylethanolamine-specific phospholipase D activity
Specific form of: N-(5Z,8Z,11Z,14Z-eicosatetraenoyl)-1,2-diacyl-sn-glycero-3-phosphoethanolamine + H2O = N-(5Z,8Z,11Z,14Z-eicosatetraenoyl)-ethanolamine + a 1,2-diacyl-sn-glycero-3-phosphate + H(+) (RHEA:56548)

Enzymes curated in Swiss-Prot (7 proteins, 6 organisms):
- Caenorhabditis elegans: nape-1, N-acyl-phosphatidylethanolamine-hydrolyzing phospholipase D 1 (Q965X7; physiological direction left-to-right; experimental; PMID:25423491); nape-2, N-acyl-phosphatidylethanolamine-hydrolyzing phospholipase D 2 (Q965X9; physiological direction left-to-right; experimental; PMID:25423491)
- Mus musculus (Mouse): Napepld, N-acyl-phosphatidylethanolamine-hydrolyzing phospholipase D (Q8BH82; physiological direction left-to-right; experimental; PMID:14634025)
- Rattus norvegicus (Rat): Napepld, N-acyl-phosphatidylethanolamine-hydrolyzing phospholipase D (Q769K2; physiological direction left-to-right; experimental; PMID:16527816, PMID:17655883)
- Bos taurus (Bovine): NAPEPLD, N-acyl-phosphatidylethanolamine-hydrolyzing phospholipase D (Q58CN9; physiological direction left-to-right; by similarity)
- Homo sapiens (Human): NAPEPLD, N-acyl-phosphatidylethanolamine-hydrolyzing phospholipase D (Q6IQ20; physiological direction left-to-right; by similarity)
- Pongo abelii (Sumatran orangutan) (Pongo pygmaeus abelii): NAPEPLD, N-acyl-phosphatidylethanolamine-hydrolyzing phospholipase D (Q5RCU3; physiological direction left-to-right; by similarity)

Literature: PMID:25423491, PMID:14634025, PMID:17655883, PMID:16527816
